Pathway figure: Amidoligases with ATP-grasp, glutamine synthetase-like and acetyltransferase-like domains: synthesis of novel metabolites and peptide modifications of proteins
Paper: Amidoligases with ATP-grasp, glutamine synthetase-like and acetyltransferase-like domains: synthesis of novel metabolites and peptide modifications of proteins. Lakshminarayan M. Iyer, et al. Mol Biosyst. ;5(12):1636-1660. PMC3268129, F5
Text mining of the figure suggests these Homo sapiens genes: DGCR2

Caption: Grey arrows indicate information from gene neighborhoods and blue arrows indicate information derived from domain architectures. The direction of the arrows shows the order of genes in operons from 5′ to 3′, or order of domains from N-terminal to C-terminal. Domains that share the same fold are shown in the same shape and color. Thus, ATP-grasps are colored magenta, glutamine synthetases green, tranglutaminases orange, M20 peptidases purple, NTN hydrolase fold peptidases blue, Flavodoxin fold GAT-I family red, and Mur ligases olive green. The shape of the domains corresponds to their functional role. For example, peptidases are shown as colored hexagons and the PLPDE-dependent enzymes in colored octagons. Domains are further grouped in two distinct themes. The principal domains that share a common fold are enclosed in colored oval shapes with light background and dotted lines and the corresponding nodes in darker shades of the same color. Further domains involved in a common pathway are enclosed within a grey background and dotted lines. Standard abbreviations have been used for gene names. The gives a full list of the abbreviations.
